Pathway: S-adenosyl-L-methionine biosynthesis
Organism: Shigella flexneri

Class: Amino-acid biosynthesis

Sub-pathway: S-adenosyl-L-methionine from L-methionine
Step 1 of 1: S-adenosylmethionine synthase, gene metK (SF2933), UniProt P0A820, EC 2.5.1.6
  L-methionine + ATP + H2O = S-adenosyl-L-methionine + phosphate + diphosphate [RHEA:21080]
  Cofactors: Mg(2+), K(+)
  Location: Cytoplasm
  Evidence for the pathway: by sequence model
